MNXR118895: reaction in the MetaNetX namespace

Reaction: S-adenosyl-L-homocysteine + H(+) + salvigenin = S-adenosyl-L-methionine + ladanein
Mass and charge balanced.
EC numbers: 2.1.1

The same reaction in each source database:
- MetaCyc RXN-14752: S-adenosyl-L-methionine + ladanein => H+ + salvigenin + S-adenosyl-L-homocysteine
- Rhea 73247: ladanein + S-adenosyl-L-methionine = salvigenin + S-adenosyl-L-homocysteine + H(+)
- ModelSEED rxn41851: S-Adenosyl-L-methionine + 5,6-dihydroxy-7-methoxy-2-(4-methoxyphenyl)-4H- = S-Adenosyl-homocysteine + H+ + 4H-1-Bbenzopyran-4-one, 5-hydroxy-6,7-dimethoxy-2-(4-methoxyphenyl)-
